BioModels MODEL1009150000: Gille2010_HepatoNet1_Metabolic_Network (part 10 of 11)

Publication: PMID 20823849

This is the genome-scale metabolic network of a hepatocyte described in the article:
HepatoNet1: a comprehensive metabolic reconstruction of the human hepatocyte for the analysis of liver physiology.
Gille C, Bölling C, Hoppe A, Bulik S, Hoffmann S, Hübner K, Karlstädt A, Ganeshan R, König M, Rother K, Weidlich M, Behre J and Holzhütter HG. Mol Syst Biol. 2010 Sep 7;6:411.; PmID: 20823849 , DOI: 10.1038/msb.2010.62
Abstract:
We present HepatoNet1, the first reconstruction of a comprehensive metabolic network of the human hepatocyte that is shown to accomplish a large canon of known metabolic liver functions. The network comprises 777 metabolites in six intracellular and two extracellular compartments and 2539 reactions, including 1466 transport reactions. It is based on the manual evaluation of >1500 original scientific research publications to warrant a high-quality evidence-based model. The final network is the result of an iterative process of data compilation and rigorous computational testing of network functionality by means of constraint-based modeling techniques. Taking the hepatic detoxification of ammonia as an example, we show how the availability of nutrients and oxygen may modulate the interplay of various metabolic pathways to allow an efficient response of the liver to perturbations of the homeostasis of blood compounds.
This model was taken from the supplementary materials of the article. Only the notes and the compartment names were slightly altered.

1970. r1970: Asparagine(s) + Na+(s) + Histidine(c) => Asparagine(c) + Na+(c) + Histidine(s)
1971. r1971: Asparagine(s) + Na+(s) + Citrulline(c) => Asparagine(c) + Na+(c) + Citrulline(s)
1972. r1972: Valine(s) + Na+(s) + Lysine(c) => Valine(c) + Na+(c) + Lysine(s)
1973. r1973: Valine(s) + Na+(s) + Arginine(c) => Valine(c) + Na+(c) + Arginine(s)
1974. r1974: Valine(s) + Na+(s) + Ornithine(c) => Valine(c) + Na+(c) + Ornithine(s)
1975. r1975: Valine(s) + Na+(s) + Histidine(c) => Valine(c) + Na+(c) + Histidine(s)
1976. r1976: Valine(s) + Na+(s) + Citrulline(c) => Valine(c) + Na+(c) + Citrulline(s)
1977. r1977: Threonine(s) + Na+(s) + Lysine(c) => Threonine(c) + Na+(c) + Lysine(s)
1978. r1978: Threonine(s) + Na+(s) + Arginine(c) => Threonine(c) + Na+(c) + Arginine(s)
1979. r1979: Threonine(s) + Na+(s) + Ornithine(c) => Threonine(c) + Na+(c) + Ornithine(s)
1980. r1980: Threonine(s) + Na+(s) + Histidine(c) => Threonine(c) + Na+(c) + Histidine(s)
1981. r1981: Threonine(s) + Na+(s) + Citrulline(c) => Threonine(c) + Na+(c) + Citrulline(s)
1982. r1982: Homoserine(s) + Na+(s) + Lysine(c) => Homoserine(c) + Na+(c) + Lysine(s)
1983. r1983: Homoserine(s) + Na+(s) + Arginine(c) => Homoserine(c) + Na+(c) + Arginine(s)
1984. r1984: Homoserine(s) + Na+(s) + Ornithine(c) => Homoserine(c) + Na+(c) + Ornithine(s)
1985. r1985: Homoserine(s) + Na+(s) + Histidine(c) => Homoserine(c) + Na+(c) + Histidine(s)
1986. r1986: Homoserine(s) + Na+(s) + Citrulline(c) => Homoserine(c) + Na+(c) + Citrulline(s)
1987. r1987: Isoleucine(s) + Na+(s) + Lysine(c) => Isoleucine(c) + Na+(c) + Lysine(s)
1988. r1988: Isoleucine(s) + Na+(s) + Arginine(c) => Isoleucine(c) + Na+(c) + Arginine(s)
1989. r1989: Isoleucine(s) + Na+(s) + Ornithine(c) => Isoleucine(c) + Na+(c) + Ornithine(s)
1990. r1990: Isoleucine(s) + Na+(s) + Histidine(c) => Isoleucine(c) + Na+(c) + Histidine(s)
1991. r1991: Isoleucine(s) + Na+(s) + Citrulline(c) => Isoleucine(c) + Na+(c) + Citrulline(s)
1992. r1992: Lysine(s) + Glycine(c) => Lysine(c) + Glycine(s)
1993. r1993: Lysine(s) + Alanine(c) => Lysine(c) + Alanine(s)
1994. r1994: Lysine(s) + Glutamine(c) => Lysine(c) + Glutamine(s)
1995. r1995: Lysine(s) + Serine(c) => Lysine(c) + Serine(s)
1996. r1996: Lysine(s) + Methionine(c) => Lysine(c) + Methionine(s)
1997. r1997: Lysine(s) + Tryptophan(c) => Lysine(c) + Tryptophan(s)
1998. r1998: Lysine(s) + Phenylalanine(c) => Lysine(c) + Phenylalanine(s)
1999. r1999: Lysine(s) + Tyrosine(c) => Lysine(c) + Tyrosine(s)
2000. r2000: Lysine(s) + Cysteine(c) => Lysine(c) + Cysteine(s)
2001. r2001: Lysine(s) + Leucine(c) => Lysine(c) + Leucine(s)
2002. r2002: Lysine(s) + Proline(c) => Lysine(c) + Proline(s)
2003. r2003: Lysine(s) + Asparagine(c) => Lysine(c) + Asparagine(s)
2004. r2004: Lysine(s) + Valine(c) => Lysine(c) + Valine(s)
2005. r2005: Lysine(s) + Threonine(c) => Lysine(c) + Threonine(s)
2006. r2006: Lysine(s) + Homoserine(c) => Lysine(c) + Homoserine(s)
2007. r2007: Lysine(s) + Isoleucine(c) => Lysine(c) + Isoleucine(s)
2008. r2008: Arginine(s) + Glycine(c) => Arginine(c) + Glycine(s)
2009. r2009: Arginine(s) + Alanine(c) => Arginine(c) + Alanine(s)
2010. r2010: Arginine(s) + Glutamine(c) => Arginine(c) + Glutamine(s)
2011. r2011: Arginine(s) + Serine(c) => Arginine(c) + Serine(s)
2012. r2012: Arginine(s) + Methionine(c) => Arginine(c) + Methionine(s)
2013. r2013: Arginine(s) + Tryptophan(c) => Arginine(c) + Tryptophan(s)
2014. r2014: Arginine(s) + Phenylalanine(c) => Arginine(c) + Phenylalanine(s)
2015. r2015: Arginine(s) + Tyrosine(c) => Arginine(c) + Tyrosine(s)
2016. r2016: Arginine(s) + Cysteine(c) => Arginine(c) + Cysteine(s)
2017. r2017: Arginine(s) + Leucine(c) => Arginine(c) + Leucine(s)
2018. r2018: Arginine(s) + Proline(c) => Arginine(c) + Proline(s)
2019. r2019: Arginine(s) + Asparagine(c) => Arginine(c) + Asparagine(s)
2020. r2020: Arginine(s) + Valine(c) => Arginine(c) + Valine(s)
2021. r2021: Arginine(s) + Threonine(c) => Arginine(c) + Threonine(s)
2022. r2022: Arginine(s) + Homoserine(c) => Arginine(c) + Homoserine(s)
2023. r2023: Arginine(s) + Isoleucine(c) => Arginine(c) + Isoleucine(s)
2024. r2024: Ornithine(s) + Glycine(c) => Ornithine(c) + Glycine(s)
2025. r2025: Ornithine(s) + Alanine(c) => Ornithine(c) + Alanine(s)
2026. r2026: Ornithine(s) + Glutamine(c) => Ornithine(c) + Glutamine(s)
2027. r2027: Ornithine(s) + Serine(c) => Ornithine(c) + Serine(s)
2028. r2028: Ornithine(s) + Methionine(c) => Ornithine(c) + Methionine(s)
2029. r2029: Ornithine(s) + Tryptophan(c) => Ornithine(c) + Tryptophan(s)
2030. r2030: Ornithine(s) + Phenylalanine(c) => Ornithine(c) + Phenylalanine(s)
2031. r2031: Ornithine(s) + Tyrosine(c) => Ornithine(c) + Tyrosine(s)
2032. r2032: Ornithine(s) + Cysteine(c) => Ornithine(c) + Cysteine(s)
2033. r2033: Ornithine(s) + Leucine(c) => Ornithine(c) + Leucine(s)
2034. r2034: Ornithine(s) + Proline(c) => Ornithine(c) + Proline(s)
2035. r2035: Ornithine(s) + Asparagine(c) => Ornithine(c) + Asparagine(s)
2036. r2036: Ornithine(s) + Valine(c) => Ornithine(c) + Valine(s)
2037. r2037: Ornithine(s) + Threonine(c) => Ornithine(c) + Threonine(s)
2038. r2038: Ornithine(s) + Homoserine(c) => Ornithine(c) + Homoserine(s)
2039. r2039: Ornithine(s) + Isoleucine(c) => Ornithine(c) + Isoleucine(s)
2040. r2040: Histidine(s) + Glycine(c) => Histidine(c) + Glycine(s)
2041. r2041: Histidine(s) + Alanine(c) => Histidine(c) + Alanine(s)
2042. r2042: Histidine(s) + Glutamine(c) => Histidine(c) + Glutamine(s)
2043. r2043: Histidine(s) + Serine(c) => Histidine(c) + Serine(s)
2044. r2044: Histidine(s) + Methionine(c) => Histidine(c) + Methionine(s)
2045. r2045: Histidine(s) + Tryptophan(c) => Histidine(c) + Tryptophan(s)
2046. r2046: Histidine(s) + Phenylalanine(c) => Histidine(c) + Phenylalanine(s)
2047. r2047: Histidine(s) + Tyrosine(c) => Histidine(c) + Tyrosine(s)
2048. r2048: Histidine(s) + Cysteine(c) => Histidine(c) + Cysteine(s)
2049. r2049: Histidine(s) + Leucine(c) => Histidine(c) + Leucine(s)
2050. r2050: Histidine(s) + Proline(c) => Histidine(c) + Proline(s)
2051. r2051: Histidine(s) + Asparagine(c) => Histidine(c) + Asparagine(s)
2052. r2052: Histidine(s) + Valine(c) => Histidine(c) + Valine(s)
2053. r2053: Histidine(s) + Threonine(c) => Histidine(c) + Threonine(s)
2054. r2054: Histidine(s) + Homoserine(c) => Histidine(c) + Homoserine(s)
2055. r2055: Histidine(s) + Isoleucine(c) => Histidine(c) + Isoleucine(s)
2056. r2056: Citrulline(s) + Glycine(c) => Citrulline(c) + Glycine(s)
2057. r2057: Citrulline(s) + Alanine(c) => Citrulline(c) + Alanine(s)
2058. r2058: Citrulline(s) + Glutamine(c) => Citrulline(c) + Glutamine(s)
2059. r2059: Citrulline(s) + Serine(c) => Citrulline(c) + Serine(s)
2060. r2060: Citrulline(s) + Methionine(c) => Citrulline(c) + Methionine(s)
2061. r2061: Citrulline(s) + Tryptophan(c) => Citrulline(c) + Tryptophan(s)
2062. r2062: Citrulline(s) + Phenylalanine(c) => Citrulline(c) + Phenylalanine(s)
2063. r2063: Citrulline(s) + Tyrosine(c) => Citrulline(c) + Tyrosine(s)
2064. r2064: Citrulline(s) + Cysteine(c) => Citrulline(c) + Cysteine(s)
2065. r2065: Citrulline(s) + Leucine(c) => Citrulline(c) + Leucine(s)
2066. r2066: Citrulline(s) + Proline(c) => Citrulline(c) + Proline(s)
2067. r2067: Citrulline(s) + Asparagine(c) => Citrulline(c) + Asparagine(s)
2068. r2068: Citrulline(s) + Valine(c) => Citrulline(c) + Valine(s)
2069. r2069: Citrulline(s) + Threonine(c) => Citrulline(c) + Threonine(s)
2070. r2070: Citrulline(s) + Homoserine(c) => Citrulline(c) + Homoserine(s)
2071. r2071: Citrulline(s) + Isoleucine(c) => Citrulline(c) + Isoleucine(s)
2072. r2072: Fe2+(s) + H+(PG)(s) => Fe2+(c) + H+(PG)(c)
2073. r2073: Zinc(s) + H+(PG)(s) => Zinc(c) + H+(PG)(c)
2074. r2074: K+(c) + Chloride(c) => K+(s) + Chloride(s)
2075. r2075: 3 Na+(s) + AKG(s) => 3 Na+(c) + AKG(c)
2076. r2076: 3 Na+(s) + Citrate(s) => 3 Na+(c) + Citrate(c)
2077. r2077: 4 Na+(s) + Citrate(s) => 4 Na+(c) + Citrate(c)
2078. r2078: H+(PG)(s) + L-Lactate(s) <=> H+(PG)(c) + L-Lactate(c)
2079. r2079: Acetoacetate(c) + Pyruvate(s) <=> Acetoacetate(s) + Pyruvate(c)
2080. r2080: Acetoacetate(c) + Acetate(s) <=> Acetoacetate(s) + Acetate(c)
2081. r2081: Acetoacetate(c) + Formate(s) <=> Acetoacetate(s) + Formate(c)
2082. r2082: Acetoacetate(c) + Propanoate(s) <=> Acetoacetate(s) + Propanoate(c)
2083. r2083: Acetoacetate(c) + L-Lactate(s) <=> Acetoacetate(s) + L-Lactate(c)
2084. r2084: Acetoacetate(c) + Retinoate(s) <=> Acetoacetate(s) + Retinoate(c)
2085. r2085: Acetoacetate(c) + 2-Hydroxybutyrate(s) <=> Acetoacetate(s) + 2-Hydroxybutyrate(c)
2086. r2086: 2-Hydroxybutyrate(c) + Pyruvate(s) <=> 2-Hydroxybutyrate(s) + Pyruvate(c)
2087. r2087: 2-Hydroxybutyrate(c) + Acetate(s) <=> 2-Hydroxybutyrate(s) + Acetate(c)
2088. r2088: 2-Hydroxybutyrate(c) + Formate(s) <=> 2-Hydroxybutyrate(s) + Formate(c)
2089. r2089: 2-Hydroxybutyrate(c) + Propanoate(s) <=> 2-Hydroxybutyrate(s) + Propanoate(c)
2090. r2090: 2-Hydroxybutyrate(c) + L-Lactate(s) <=> 2-Hydroxybutyrate(s) + L-Lactate(c)
2091. r2091: 2-Hydroxybutyrate(c) + Butyrate(s) <=> 2-Hydroxybutyrate(s) + Butyrate(c)
2092. r2092: 2-Hydroxybutyrate(c) + Retinoate(s) <=> 2-Hydroxybutyrate(s) + Retinoate(c)
2093. r2093: Pyruvate(s) + AKG(c) <=> Pyruvate(c) + AKG(s)
2094. r2094: Pyruvate(s) + Acetate(c) <=> Pyruvate(c) + Acetate(s)
2095. r2095: Pyruvate(s) + Formate(c) <=> Pyruvate(c) + Formate(s)
2096. r2096: Pyruvate(s) + Propanoate(c) <=> Pyruvate(c) + Propanoate(s)
2097. r2097: Pyruvate(s) + L-Lactate(c) <=> Pyruvate(c) + L-Lactate(s)
2098. r2098: Pyruvate(s) + Butyrate(c) <=> Pyruvate(c) + Butyrate(s)
2099. r2099: Pyruvate(s) + Retinoate(c) <=> Pyruvate(c) + Retinoate(s)
2100. r2100: Pyruvate(s) + (R)-3-Hydroxybutanoate(c) <=> Pyruvate(c) + (R)-3-Hydroxybutanoate(s)
2101. r2101: AKG(s) + Acetate(c) <=> AKG(c) + Acetate(s)
2102. r2102: AKG(s) + Formate(c) <=> AKG(c) + Formate(s)
2103. r2103: AKG(s) + Propanoate(c) <=> AKG(c) + Propanoate(s)
2104. r2104: AKG(s) + Acetoacetate(c) <=> AKG(c) + Acetoacetate(s)
2105. r2105: AKG(s) + L-Lactate(c) <=> AKG(c) + L-Lactate(s)
2106. r2106: AKG(s) + Butyrate(c) <=> AKG(c) + Butyrate(s)
2107. r2107: AKG(s) + Retinoate(c) <=> AKG(c) + Retinoate(s)
2108. r2108: AKG(s) + (R)-3-Hydroxybutanoate(c) <=> AKG(c) + (R)-3-Hydroxybutanoate(s)
2109. r2109: AKG(s) + 2-Hydroxybutyrate(c) <=> AKG(c) + 2-Hydroxybutyrate(s)
2110. r2110: Acetate(s) + Formate(c) <=> Acetate(c) + Formate(s)
2111. r2111: Acetate(s) + Propanoate(c) <=> Acetate(c) + Propanoate(s)
2112. r2112: Acetate(s) + L-Lactate(c) <=> Acetate(c) + L-Lactate(s)
2113. r2113: Acetate(s) + Butyrate(c) <=> Acetate(c) + Butyrate(s)
2114. r2114: Acetate(s) + Retinoate(c) <=> Acetate(c) + Retinoate(s)
2115. r2115: Acetate(s) + (R)-3-Hydroxybutanoate(c) <=> Acetate(c) + (R)-3-Hydroxybutanoate(s)
2116. r2116: Formate(s) + Propanoate(c) <=> Formate(c) + Propanoate(s)
2117. r2117: Formate(s) + L-Lactate(c) <=> Formate(c) + L-Lactate(s)
2118. r2118: Formate(s) + Butyrate(c) <=> Formate(c) + Butyrate(s)
2119. r2119: Formate(s) + Retinoate(c) <=> Formate(c) + Retinoate(s)
2120. r2120: Formate(s) + (R)-3-Hydroxybutanoate(c) <=> Formate(c) + (R)-3-Hydroxybutanoate(s)
2121. r2121: Propanoate(s) + L-Lactate(c) <=> Propanoate(c) + L-Lactate(s)
2122. r2122: Propanoate(s) + Butyrate(c) <=> Propanoate(c) + Butyrate(s)
2123. r2123: Propanoate(s) + Retinoate(c) <=> Propanoate(c) + Retinoate(s)
2124. r2124: Propanoate(s) + (R)-3-Hydroxybutanoate(c) <=> Propanoate(c) + (R)-3-Hydroxybutanoate(s)
2125. r2125: Acetoacetate(s) + Butyrate(c) <=> Acetoacetate(c) + Butyrate(s)
2126. r2126: Acetoacetate(s) + (R)-3-Hydroxybutanoate(c) <=> Acetoacetate(c) + (R)-3-Hydroxybutanoate(s)
2127. r2127: L-Lactate(s) + Butyrate(c) <=> L-Lactate(c) + Butyrate(s)
2128. r2128: L-Lactate(s) + Retinoate(c) <=> L-Lactate(c) + Retinoate(s)
2129. r2129: L-Lactate(s) + (R)-3-Hydroxybutanoate(c) <=> L-Lactate(c) + (R)-3-Hydroxybutanoate(s)
2130. r2130: Butyrate(s) + Retinoate(c) <=> Butyrate(c) + Retinoate(s)
2131. r2131: Butyrate(s) + (R)-3-Hydroxybutanoate(c) <=> Butyrate(c) + (R)-3-Hydroxybutanoate(s)
2132. r2132: Retinoate(s) + (R)-3-Hydroxybutanoate(c) <=> Retinoate(c) + (R)-3-Hydroxybutanoate(s)
2133. r2133: (R)-3-Hydroxybutanoate(s) + 2-Hydroxybutyrate(c) <=> (R)-3-Hydroxybutanoate(c) + 2-Hydroxybutyrate(s)
2134. r2134: O-(4-Hydroxy-3,5-diidophenyl)-3,5-diiodo-L-tyrosine(s) <=> O-(4-Hydroxy-3,5-diidophenyl)-3,5-diiodo-L-tyrosine(c)
2135. r2135: Triiodothyronine(s) <=> Triiodothyronine(c)
2136. r2136: Na+(s) + Pi(s) => Na+(c) + Pi(c)
2137. r2137: Chloride(s) <=> Chloride(c)
2138. r2138: H+(PG)(c) + Thiamin(s) <=> H+(PG)(s) + Thiamin(c)
2139. r2139: Cholate(s) + HCO3-(c) + GSH(c) <=> Cholate(c) + HCO3-(s) + GSH(s)
2140. r2140: Glycocholate(s) + HCO3-(c) + GSH(c) <=> Glycocholate(c) + HCO3-(s) + GSH(s)
2141. r2141: Taurocholate(s) + HCO3-(c) + GSH(c) <=> Taurocholate(c) + HCO3-(s) + GSH(s)
2142. r2142: Taurochenodeoxycholate(s) + HCO3-(c) + GSH(c) <=> Taurochenodeoxycholate(c) + HCO3-(s) + GSH(s)
2143. r2143: lithocholate(s) + HCO3-(c) + GSH(c) <=> lithocholate(c) + HCO3-(s) + GSH(s)
2144. r2144: taurolithocholate(s) + HCO3-(c) + GSH(c) <=> taurolithocholate(c) + HCO3-(s) + GSH(s)
2145. r2145: glycolithocholate(s) + HCO3-(c) + GSH(c) <=> glycolithocholate(c) + HCO3-(s) + GSH(s)
2146. r2146: ursodeoxycholate(s) + HCO3-(c) + GSH(c) <=> ursodeoxycholate(c) + HCO3-(s) + GSH(s)
2147. r2147: tauroursodeoxycholate(s) + HCO3-(c) + GSH(c) <=> tauroursodeoxycholate(c) + HCO3-(s) + GSH(s)
2148. r2148: glycoursodeoxycholate(s) + HCO3-(c) + GSH(c) <=> glycoursodeoxycholate(c) + HCO3-(s) + GSH(s)
2149. r2149: sulfoglycolithocholate(s) + HCO3-(c) + GSH(c) <=> sulfoglycolithocholate(c) + HCO3-(s) + GSH(s)
2150. r2150: sulfotaurolithocholate(s) + HCO3-(c) + GSH(c) <=> sulfotaurolithocholate(c) + HCO3-(s) + GSH(s)
2151. r2151: Cholate(s) + HCO3-(c) + glutathionyl-leuc4(c) <=> Cholate(c) + HCO3-(s) + glutathionyl-leuc4(s)
2152. r2152: Cholate(s) + HCO3-(c) + S-glutathionyl-2-4-dinitrobenzene(c) <=> Cholate(c) + HCO3-(s) + S-glutathionyl-2-4-dinitrobenzene(s)
2153. r2153: Cholate(s) + HCO3-(c) + S-glutathionyl-ethacrynic-acid(c) <=> Cholate(c) + HCO3-(s) + S-glutathionyl-ethacrynic-acid(s)
2154. r2154: Glycocholate(s) + HCO3-(c) + glutathionyl-leuc4(c) <=> Glycocholate(c) + HCO3-(s) + glutathionyl-leuc4(s)
2155. r2155: Glycocholate(s) + HCO3-(c) + S-glutathionyl-2-4-dinitrobenzene(c) <=> Glycocholate(c) + HCO3-(s) + S-glutathionyl-2-4-dinitrobenzene(s)
2156. r2156: Glycocholate(s) + HCO3-(c) + S-glutathionyl-ethacrynic-acid(c) <=> Glycocholate(c) + HCO3-(s) + S-glutathionyl-ethacrynic-acid(s)
2157. r2157: Chenodiol(s) + HCO3-(c) + glutathionyl-leuc4(c) <=> Chenodiol(c) + HCO3-(s) + glutathionyl-leuc4(s)
2158. r2158: Chenodiol(s) + HCO3-(c) + S-glutathionyl-2-4-dinitrobenzene(c) <=> Chenodiol(c) + HCO3-(s) + S-glutathionyl-2-4-dinitrobenzene(s)
2159. r2159: Chenodiol(s) + HCO3-(c) + S-glutathionyl-ethacrynic-acid(c) <=> Chenodiol(c) + HCO3-(s) + S-glutathionyl-ethacrynic-acid(s)
2160. r2160: Taurocholate(s) + HCO3-(c) + glutathionyl-leuc4(c) <=> Taurocholate(c) + HCO3-(s) + glutathionyl-leuc4(s)
2161. r2161: Taurocholate(s) + HCO3-(c) + S-glutathionyl-2-4-dinitrobenzene(c) <=> Taurocholate(c) + HCO3-(s) + S-glutathionyl-2-4-dinitrobenzene(s)
2162. r2162: Taurocholate(s) + HCO3-(c) + S-glutathionyl-ethacrynic-acid(c) <=> Taurocholate(c) + HCO3-(s) + S-glutathionyl-ethacrynic-acid(s)
2163. r2163: Taurochenodeoxycholate(s) + HCO3-(c) + glutathionyl-leuc4(c) <=> Taurochenodeoxycholate(c) + HCO3-(s) + glutathionyl-leuc4(s)
2164. r2164: Taurochenodeoxycholate(s) + HCO3-(c) + S-glutathionyl-2-4-dinitrobenzene(c) <=> Taurochenodeoxycholate(c) + HCO3-(s) + S-glutathionyl-2-4-dinitrobenzene(s)
2165. r2165: Taurochenodeoxycholate(s) + HCO3-(c) + S-glutathionyl-ethacrynic-acid(c) <=> Taurochenodeoxycholate(c) + HCO3-(s) + S-glutathionyl-ethacrynic-acid(s)
2166. r2166: lithocholate(s) + HCO3-(c) + glutathionyl-leuc4(c) <=> lithocholate(c) + HCO3-(s) + glutathionyl-leuc4(s)
2167. r2167: lithocholate(s) + HCO3-(c) + S-glutathionyl-2-4-dinitrobenzene(c) <=> lithocholate(c) + HCO3-(s) + S-glutathionyl-2-4-dinitrobenzene(s)
2168. r2168: lithocholate(s) + HCO3-(c) + S-glutathionyl-ethacrynic-acid(c) <=> lithocholate(c) + HCO3-(s) + S-glutathionyl-ethacrynic-acid(s)
2169. r2169: taurolithocholate(s) + HCO3-(c) + glutathionyl-leuc4(c) <=> taurolithocholate(c) + HCO3-(s) + glutathionyl-leuc4(s)
2170. r2170: taurolithocholate(s) + HCO3-(c) + S-glutathionyl-2-4-dinitrobenzene(c) <=> taurolithocholate(c) + HCO3-(s) + S-glutathionyl-2-4-dinitrobenzene(s)
2171. r2171: taurolithocholate(s) + HCO3-(c) + S-glutathionyl-ethacrynic-acid(c) <=> taurolithocholate(c) + HCO3-(s) + S-glutathionyl-ethacrynic-acid(s)
2172. r2172: glycolithocholate(s) + HCO3-(c) + glutathionyl-leuc4(c) <=> glycolithocholate(c) + HCO3-(s) + glutathionyl-leuc4(s)
2173. r2173: glycolithocholate(s) + HCO3-(c) + S-glutathionyl-2-4-dinitrobenzene(c) <=> glycolithocholate(c) + HCO3-(s) + S-glutathionyl-2-4-dinitrobenzene(s)
2174. r2174: glycolithocholate(s) + HCO3-(c) + S-glutathionyl-ethacrynic-acid(c) <=> glycolithocholate(c) + HCO3-(s) + S-glutathionyl-ethacrynic-acid(s)
2175. r2175: ursodeoxycholate(s) + HCO3-(c) + glutathionyl-leuc4(c) <=> ursodeoxycholate(c) + HCO3-(s) + glutathionyl-leuc4(s)
2176. r2176: ursodeoxycholate(s) + HCO3-(c) + S-glutathionyl-2-4-dinitrobenzene(c) <=> ursodeoxycholate(c) + HCO3-(s) + S-glutathionyl-2-4-dinitrobenzene(s)
2177. r2177: ursodeoxycholate(s) + HCO3-(c) + S-glutathionyl-ethacrynic-acid(c) <=> ursodeoxycholate(c) + HCO3-(s) + S-glutathionyl-ethacrynic-acid(s)
2178. r2178: tauroursodeoxycholate(s) + HCO3-(c) + glutathionyl-leuc4(c) <=> tauroursodeoxycholate(c) + HCO3-(s) + glutathionyl-leuc4(s)
2179. r2179: tauroursodeoxycholate(s) + HCO3-(c) + S-glutathionyl-2-4-dinitrobenzene(c) <=> tauroursodeoxycholate(c) + HCO3-(s) + S-glutathionyl-2-4-dinitrobenzene(s)
2180. r2180: tauroursodeoxycholate(s) + HCO3-(c) + S-glutathionyl-ethacrynic-acid(c) <=> tauroursodeoxycholate(c) + HCO3-(s) + S-glutathionyl-ethacrynic-acid(s)
2181. r2181: glycoursodeoxycholate(s) + HCO3-(c) + glutathionyl-leuc4(c) <=> glycoursodeoxycholate(c) + HCO3-(s) + glutathionyl-leuc4(s)
2182. r2182: glycoursodeoxycholate(s) + HCO3-(c) + S-glutathionyl-2-4-dinitrobenzene(c) <=> glycoursodeoxycholate(c) + HCO3-(s) + S-glutathionyl-2-4-dinitrobenzene(s)
2183. r2183: glycoursodeoxycholate(s) + HCO3-(c) + S-glutathionyl-ethacrynic-acid(c) <=> glycoursodeoxycholate(c) + HCO3-(s) + S-glutathionyl-ethacrynic-acid(s)
2184. r2184: sulfoglycolithocholate(s) + HCO3-(c) + glutathionyl-leuc4(c) <=> sulfoglycolithocholate(c) + HCO3-(s) + glutathionyl-leuc4(s)
2185. r2185: sulfoglycolithocholate(s) + HCO3-(c) + S-glutathionyl-2-4-dinitrobenzene(c) <=> sulfoglycolithocholate(c) + HCO3-(s) + S-glutathionyl-2-4-dinitrobenzene(s)
2186. r2186: sulfoglycolithocholate(s) + HCO3-(c) + S-glutathionyl-ethacrynic-acid(c) <=> sulfoglycolithocholate(c) + HCO3-(s) + S-glutathionyl-ethacrynic-acid(s)
2187. r2187: sulfotaurolithocholate(s) + HCO3-(c) + glutathionyl-leuc4(c) <=> sulfotaurolithocholate(c) + HCO3-(s) + glutathionyl-leuc4(s)
2188. r2188: sulfotaurolithocholate(s) + HCO3-(c) + S-glutathionyl-2-4-dinitrobenzene(c) <=> sulfotaurolithocholate(c) + HCO3-(s) + S-glutathionyl-2-4-dinitrobenzene(s)
2189. r2189: sulfotaurolithocholate(s) + HCO3-(c) + S-glutathionyl-ethacrynic-acid(c) <=> sulfotaurolithocholate(c) + HCO3-(s) + S-glutathionyl-ethacrynic-acid(s)
2190. r2190: sulfochenodeoxycholate(s) + HCO3-(c) + glutathionyl-leuc4(c) <=> sulfochenodeoxycholate(c) + HCO3-(s) + glutathionyl-leuc4(s)
2191. r2191: sulfochenodeoxycholate(s) + HCO3-(c) + S-glutathionyl-2-4-dinitrobenzene(c) <=> sulfochenodeoxycholate(c) + HCO3-(s) + S-glutathionyl-2-4-dinitrobenzene(s)
2192. r2192: sulfochenodeoxycholate(s) + HCO3-(c) + S-glutathionyl-ethacrynic-acid(c) <=> sulfochenodeoxycholate(c) + HCO3-(s) + S-glutathionyl-ethacrynic-acid(s)
2193. r2193: Bilirubin(s) + HCO3-(c) + GSH(c) <=> Bilirubin(c) + HCO3-(s) + GSH(s)
2194. r2194: O-(4-Hydroxy-3,5-diidophenyl)-3,5-diiodo-L-tyrosine(s) + HCO3-(c) + GSH(c) <=> O-(4-Hydroxy-3,5-diidophenyl)-3,5-diiodo-L-tyrosine(c) + HCO3-(s) + GSH(s)
2195. r2195: Triiodothyronine(s) + HCO3-(c) + GSH(c) <=> Triiodothyronine(c) + HCO3-(s) + GSH(s)
2196. r2196: reverse-triiodthyronine(s) + HCO3-(c) + GSH(c) <=> reverse-triiodthyronine(c) + HCO3-(s) + GSH(s)
2197. r2197: prostaglandin-e2(s) + HCO3-(c) + GSH(c) <=> prostaglandin-e2(c) + HCO3-(s) + GSH(s)
2198. r2198: Leukotriene_C4(s) + HCO3-(c) + GSH(c) <=> Leukotriene_C4(c) + HCO3-(s) + GSH(s)
2199. r2199: Bilirubin-bisglucuronoside(s) + HCO3-(c) + GSH(c) <=> Bilirubin-bisglucuronoside(c) + HCO3-(s) + GSH(s)
2200. r2200: thromboxane-b2(s) + HCO3-(c) + GSH(c) <=> thromboxane-b2(c) + HCO3-(s) + GSH(s)
2201. r2201: leukotriene-e4(s) + HCO3-(c) + GSH(c) <=> leukotriene-e4(c) + HCO3-(s) + GSH(s)
2202. r2202: Bilirubin-monoglucuronoside(s) + HCO3-(c) + GSH(c) <=> Bilirubin-monoglucuronoside(c) + HCO3-(s) + GSH(s)
2203. r2203: Bilirubin(s) + HCO3-(c) + glutathionyl-leuc4(c) <=> Bilirubin(c) + HCO3-(s) + glutathionyl-leuc4(s)
2204. r2204: Bilirubin(s) + HCO3-(c) + S-glutathionyl-2-4-dinitrobenzene(c) <=> Bilirubin(c) + HCO3-(s) + S-glutathionyl-2-4-dinitrobenzene(s)
2205. r2205: Bilirubin(s) + HCO3-(c) + S-glutathionyl-ethacrynic-acid(c) <=> Bilirubin(c) + HCO3-(s) + S-glutathionyl-ethacrynic-acid(s)
2206. r2206: O-(4-Hydroxy-3,5-diidophenyl)-3,5-diiodo-L-tyrosine(s) + HCO3-(c) + glutathionyl-leuc4(c) <=> O-(4-Hydroxy-3,5-diidophenyl)-3,5-diiodo-L-tyrosine(c) + HCO3-(s) + glutathionyl-leuc4(s)
2207. r2207: O-(4-Hydroxy-3,5-diidophenyl)-3,5-diiodo-L-tyrosine(s) + HCO3-(c) + S-glutathionyl-2-4-dinitrobenzene(c) <=> O-(4-Hydroxy-3,5-diidophenyl)-3,5-diiodo-L-tyrosine(c) + HCO3-(s) + S-glutathionyl-2-4-dinitrobenzene(s)
2208. r2208: O-(4-Hydroxy-3,5-diidophenyl)-3,5-diiodo-L-tyrosine(s) + HCO3-(c) + S-glutathionyl-ethacrynic-acid(c) <=> O-(4-Hydroxy-3,5-diidophenyl)-3,5-diiodo-L-tyrosine(c) + HCO3-(s) + S-glutathionyl-ethacrynic-acid(s)
2209. r2209: Triiodothyronine(s) + HCO3-(c) + glutathionyl-leuc4(c) <=> Triiodothyronine(c) + HCO3-(s) + glutathionyl-leuc4(s)
2210. r2210: Triiodothyronine(s) + HCO3-(c) + S-glutathionyl-2-4-dinitrobenzene(c) <=> Triiodothyronine(c) + HCO3-(s) + S-glutathionyl-2-4-dinitrobenzene(s)
2211. r2211: Triiodothyronine(s) + HCO3-(c) + S-glutathionyl-ethacrynic-acid(c) <=> Triiodothyronine(c) + HCO3-(s) + S-glutathionyl-ethacrynic-acid(s)
2212. r2212: reverse-triiodthyronine(s) + HCO3-(c) + glutathionyl-leuc4(c) <=> reverse-triiodthyronine(c) + HCO3-(s) + glutathionyl-leuc4(s)
2213. r2213: reverse-triiodthyronine(s) + HCO3-(c) + S-glutathionyl-2-4-dinitrobenzene(c) <=> reverse-triiodthyronine(c) + HCO3-(s) + S-glutathionyl-2-4-dinitrobenzene(s)
2214. r2214: reverse-triiodthyronine(s) + HCO3-(c) + S-glutathionyl-ethacrynic-acid(c) <=> reverse-triiodthyronine(c) + HCO3-(s) + S-glutathionyl-ethacrynic-acid(s)
2215. r2215: prostaglandin-e2(s) + HCO3-(c) + glutathionyl-leuc4(c) <=> prostaglandin-e2(c) + HCO3-(s) + glutathionyl-leuc4(s)
2216. r2216: prostaglandin-e2(s) + HCO3-(c) + S-glutathionyl-2-4-dinitrobenzene(c) <=> prostaglandin-e2(c) + HCO3-(s) + S-glutathionyl-2-4-dinitrobenzene(s)
2217. r2217: prostaglandin-e2(s) + HCO3-(c) + S-glutathionyl-ethacrynic-acid(c) <=> prostaglandin-e2(c) + HCO3-(s) + S-glutathionyl-ethacrynic-acid(s)
2218. r2218: Arachidonate(s) + HCO3-(c) + glutathionyl-leuc4(c) <=> Arachidonate(c) + HCO3-(s) + glutathionyl-leuc4(s)
2219. r2219: Arachidonate(s) + HCO3-(c) + S-glutathionyl-2-4-dinitrobenzene(c) <=> Arachidonate(c) + HCO3-(s) + S-glutathionyl-2-4-dinitrobenzene(s)
2220. r2220: Arachidonate(s) + HCO3-(c) + S-glutathionyl-ethacrynic-acid(c) <=> Arachidonate(c) + HCO3-(s) + S-glutathionyl-ethacrynic-acid(s)
2221. r2221: Leukotriene_C4(s) + HCO3-(c) + glutathionyl-leuc4(c) <=> Leukotriene_C4(c) + HCO3-(s) + glutathionyl-leuc4(s)
2222. r2222: Leukotriene_C4(s) + HCO3-(c) + S-glutathionyl-2-4-dinitrobenzene(c) <=> Leukotriene_C4(c) + HCO3-(s) + S-glutathionyl-2-4-dinitrobenzene(s)
2223. r2223: Leukotriene_C4(s) + HCO3-(c) + S-glutathionyl-ethacrynic-acid(c) <=> Leukotriene_C4(c) + HCO3-(s) + S-glutathionyl-ethacrynic-acid(s)
2224. r2224: Estrone_3-sulfate(s) + HCO3-(c) + glutathionyl-leuc4(c) <=> Estrone_3-sulfate(c) + HCO3-(s) + glutathionyl-leuc4(s)
2225. r2225: Estrone_3-sulfate(s) + HCO3-(c) + S-glutathionyl-2-4-dinitrobenzene(c) <=> Estrone_3-sulfate(c) + HCO3-(s) + S-glutathionyl-2-4-dinitrobenzene(s)
2226. r2226: Estrone_3-sulfate(s) + HCO3-(c) + S-glutathionyl-ethacrynic-acid(c) <=> Estrone_3-sulfate(c) + HCO3-(s) + S-glutathionyl-ethacrynic-acid(s)
2227. r2227: Dehydroepiandrosterone_sulfate(s) + HCO3-(c) + glutathionyl-leuc4(c) <=> Dehydroepiandrosterone_sulfate(c) + HCO3-(s) + glutathionyl-leuc4(s)
2228. r2228: Dehydroepiandrosterone_sulfate(s) + HCO3-(c) + S-glutathionyl-2-4-dinitrobenzene(c) <=> Dehydroepiandrosterone_sulfate(c) + HCO3-(s) + S-glutathionyl-2-4-dinitrobenzene(s)
2229. r2229: Dehydroepiandrosterone_sulfate(s) + HCO3-(c) + S-glutathionyl-ethacrynic-acid(c) <=> Dehydroepiandrosterone_sulfate(c) + HCO3-(s) + S-glutathionyl-ethacrynic-acid(s)
2230. r2230: Bilirubin-bisglucuronoside(s) + HCO3-(c) + glutathionyl-leuc4(c) <=> Bilirubin-bisglucuronoside(c) + HCO3-(s) + glutathionyl-leuc4(s)
2231. r2231: Bilirubin-bisglucuronoside(s) + HCO3-(c) + S-glutathionyl-2-4-dinitrobenzene(c) <=> Bilirubin-bisglucuronoside(c) + HCO3-(s) + S-glutathionyl-2-4-dinitrobenzene(s)
2232. r2232: Bilirubin-bisglucuronoside(s) + HCO3-(c) + S-glutathionyl-ethacrynic-acid(c) <=> Bilirubin-bisglucuronoside(c) + HCO3-(s) + S-glutathionyl-ethacrynic-acid(s)
2233. r2233: LTD4(s) + HCO3-(c) + glutathionyl-leuc4(c) <=> LTD4(c) + HCO3-(s) + glutathionyl-leuc4(s)
2234. r2234: LTD4(s) + HCO3-(c) + S-glutathionyl-2-4-dinitrobenzene(c) <=> LTD4(c) + HCO3-(s) + S-glutathionyl-2-4-dinitrobenzene(s)
2235. r2235: LTD4(s) + HCO3-(c) + S-glutathionyl-ethacrynic-acid(c) <=> LTD4(c) + HCO3-(s) + S-glutathionyl-ethacrynic-acid(s)
2236. r2236: 20-hydroxy-arachidonate(s) + HCO3-(c) + glutathionyl-leuc4(c) <=> 20-hydroxy-arachidonate(c) + HCO3-(s) + glutathionyl-leuc4(s)
2237. r2237: 20-hydroxy-arachidonate(s) + HCO3-(c) + S-glutathionyl-2-4-dinitrobenzene(c) <=> 20-hydroxy-arachidonate(c) + HCO3-(s) + S-glutathionyl-2-4-dinitrobenzene(s)
2238. r2238: 20-hydroxy-arachidonate(s) + HCO3-(c) + S-glutathionyl-ethacrynic-acid(c) <=> 20-hydroxy-arachidonate(c) + HCO3-(s) + S-glutathionyl-ethacrynic-acid(s)
2239. r2239: thromboxane-b2(s) + HCO3-(c) + glutathionyl-leuc4(c) <=> thromboxane-b2(c) + HCO3-(s) + glutathionyl-leuc4(s)
2240. r2240: thromboxane-b2(s) + HCO3-(c) + S-glutathionyl-2-4-dinitrobenzene(c) <=> thromboxane-b2(c) + HCO3-(s) + S-glutathionyl-2-4-dinitrobenzene(s)
2241. r2241: thromboxane-b2(s) + HCO3-(c) + S-glutathionyl-ethacrynic-acid(c) <=> thromboxane-b2(c) + HCO3-(s) + S-glutathionyl-ethacrynic-acid(s)
2242. r2242: leukotriene-a4(s) + HCO3-(c) + glutathionyl-leuc4(c) <=> leukotriene-a4(c) + HCO3-(s) + glutathionyl-leuc4(s)
2243. r2243: leukotriene-a4(s) + HCO3-(c) + S-glutathionyl-2-4-dinitrobenzene(c) <=> leukotriene-a4(c) + HCO3-(s) + S-glutathionyl-2-4-dinitrobenzene(s)
2244. r2244: leukotriene-a4(s) + HCO3-(c) + S-glutathionyl-ethacrynic-acid(c) <=> leukotriene-a4(c) + HCO3-(s) + S-glutathionyl-ethacrynic-acid(s)
2245. r2245: leukotriene-b4(s) + HCO3-(c) + glutathionyl-leuc4(c) <=> leukotriene-b4(c) + HCO3-(s) + glutathionyl-leuc4(s)
2246. r2246: leukotriene-b4(s) + HCO3-(c) + S-glutathionyl-2-4-dinitrobenzene(c) <=> leukotriene-b4(c) + HCO3-(s) + S-glutathionyl-2-4-dinitrobenzene(s)